CDC20: innate immunity interactions
Curated in InnateDB. Organism: Homo sapiens.

- APP interacts with CDC20 (physical association). protein array, PMID 21832049